RHEA:48936: L-prolyl-[Skp1 protein] + 2-oxoglutarate + O2 = trans-4-hydroxy-L-prolyl-[Skp1 protein] + succinate + CO2

Left side:
- L-prolyl-[Skp1 protein]: GENERIC:12265; reactive part L-proline residue (CHEBI:50342)
- 2-oxoglutarate [2-oxoglutarate(2−)]: CHEBI:16810; formula C5H4O5, charge -2; SMILES O=C([O-])CCC(=O)C(=O)[O-]
- O2 [dioxygen]: CHEBI:15379; formula O2, charge 0; SMILES O=O
Right side:
- trans-4-hydroxy-L-prolyl-[Skp1 protein]: GENERIC:12266; reactive part trans-4-hydroxy-L-proline residue (CHEBI:61965)
- succinate [succinate(2−)]: CHEBI:30031; formula C4H4O4, charge -2; SMILES O=C([O-])CCC(=O)[O-]
- CO2 [carbon dioxide]: CHEBI:16526; formula CO2, charge 0; SMILES O=C=O
Reaction SMILES (left to right): *C(=O)[C@@H]1CCCN1*.O=C([O-])CCC(=O)C(=O)[O-].O=O>>*C(=O)[C@@H]1C[C@@H](O)CN1*.O=C([O-])CCC(=O)[O-].O=C=O
Status: approved, chemically balanced.
Gene Ontology function: GO:0031545 peptidyl-proline 4-dioxygenase activity
Specific form of: L-prolyl-[protein] + 2-oxoglutarate + O2 = trans-4-hydroxy-L-prolyl-[protein] + succinate + CO2 (RHEA:63484)

Enzymes curated in Swiss-Prot (1 proteins, 1 organisms):
- Dictyostelium discoideum (Social amoeba): phyA, Prolyl 4-hydroxylase subunit alpha (Q86KR9; experimental; PMID:15705570)

Literature: PMID:15705570
